Reaction: (3R)-11-cis-3-hydroxyretinal + a retinoid-binding protein = a (3R)-11-cis-3-hydroxyretinal-[retinoid-binding protein] + H2O
Not balanced or not checked.

The same reaction in each source database:
- ModelSEED: (3R)-11-cis-3-hydroxyretinal + Retinoid-binding-proteins = H2O + 3R-11-cis-3-hydroxyretinal-RBPs

Names: RXN-13356.c

Source identifiers: ModelSEED rxn23614
MetaNetX MNXR176675
